VCY1B (Homo sapiens): relations recorded in Comparative Toxicogenomics Database
Gene-to-gene relations here were derived automatically, often by joining two papers through a shared chemical. They need not mean that one gene acts on the other.

VCY1B is affected by CGP 52608 [PMID 28238834].
VCY1B is in a complex with RORA.